methylmalonyl-CoA mutase (Protein sbm, sbm, UniProt P27253)

Organism: Escherichia coli K-12
Cofactors: Adenosylcobalamin
EC: 5.4.99.2
Copies in the complex: 2

Reactions catalysed
Succinyl-CoA <=> R-Methylmalonyl-CoA

Function
Involved in isomerase activity. Specific function unknown.